L-lysine degradation via saccharopine pathway in Bos taurus (Bovine)

Class: Amino-acid degradation

Sub-pathway: glutaryl-CoA from L-lysine
Step 1 of 6: Alpha-aminoadipic semialdehyde synthase, mitochondrial, gene AASS, UniProt A8E657, EC 1.5.1.8, 1.5.1.9
  L-lysine + 2-oxoglutarate + NADPH + H(+) => L-saccharopine + NADP(+) + H2O [RHEA:19373]
  L-saccharopine + NAD(+) + H2O => (S)-2-amino-6-oxohexanoate + L-glutamate + NADH + H(+) [RHEA:24520]
  Location: Mitochondrion
  Function: Bifunctional enzyme that catalyzes the first two steps in lysine degradation.
  Evidence for the pathway: by similarity
Step 2 of 6: Alpha-aminoadipic semialdehyde synthase, mitochondrial, gene AASS, UniProt A8E657, EC 1.5.1.8, 1.5.1.9
  L-lysine + 2-oxoglutarate + NADPH + H(+) => L-saccharopine + NADP(+) + H2O [RHEA:19373]
  L-saccharopine + NAD(+) + H2O => (S)-2-amino-6-oxohexanoate + L-glutamate + NADH + H(+) [RHEA:24520]
  Location: Mitochondrion
  Evidence for the pathway: by similarity
Step 4 of 6: Kynurenine/alpha-aminoadipate aminotransferase, mitochondrial, gene AADAT, UniProt Q5E9N4, EC 2.6.1.39, 2.6.1.4, 2.6.1.63, 2.6.1.7, 2.6.1.73
  L-kynurenine + 2-oxoglutarate => kynurenate + L-glutamate + H2O [RHEA:65560]
  L-2-aminoadipate + 2-oxoglutarate = 2-oxoadipate + L-glutamate [RHEA:12601]
  glycine + 2-oxoglutarate = glyoxylate + L-glutamate [RHEA:14089]
  L-kynurenine + glyoxylate => kynurenate + glycine + H2O [RHEA:65896]
  3-hydroxy-L-kynurenine + glyoxylate = xanthurenate + glycine + H2O [RHEA:65900]
  2-oxohexanoate + L-kynurenine => L-2-aminohexanoate + kynurenate + H2O [RHEA:66060]
  3-phenylpyruvate + L-kynurenine => kynurenate + L-phenylalanine + H2O [RHEA:66092]
  4-methylsulfanyl-2-oxobutanoate + L-kynurenine => kynurenate + L-methionine + H2O [RHEA:69096]
  2-oxo-3-sulfanylpropanoate + L-kynurenine => kynurenate + L-cysteine + H2O [RHEA:69104]
  indole-3-pyruvate + L-kynurenine => kynurenate + L-tryptophan + H2O [RHEA:66052]
  2-oxopentanoate + L-kynurenine => L-2-aminopentanoate + kynurenate + H2O [RHEA:66076]
  4-methyl-2-oxopentanoate + L-kynurenine => kynurenate + L-leucine + H2O [RHEA:66068]
  glyoxylate + L-methionine = 4-methylsulfanyl-2-oxobutanoate + glycine [RHEA:22884]
  L-2-aminoadipate + glyoxylate => 2-oxoadipate + glycine [RHEA:69112]
  L-tyrosine + glyoxylate = 3-(4-hydroxyphenyl)pyruvate + glycine [RHEA:69116]
  glyoxylate + L-phenylalanine = 3-phenylpyruvate + glycine [RHEA:69120]
  L-tryptophan + glyoxylate = indole-3-pyruvate + glycine [RHEA:69124]
  L-leucine + glyoxylate = 4-methyl-2-oxopentanoate + glycine [RHEA:69128]
  2-oxobutanoate + L-kynurenine => (2S)-2-aminobutanoate + kynurenate + H2O [RHEA:66044]
  2-oxoadipate + L-kynurenine => L-2-aminoadipate + kynurenate + H2O [RHEA:70047]
  Cofactors: pyridoxal 5'-phosphate
  Location: Mitochondrion
  Function: Transaminase with broad substrate specificity. Has transaminase activity towards aminoadipate, kynurenine, methionine and glutamate. Shows activity also towards tryptophan, aspartate and hydroxykynurenine. Accepts a variety of oxo-acids as amino-group acceptors, with a preference for 2-oxoglutarate, 2-oxocaproic acid, phenylpyruvate and alpha-oxo-gamma-methiol butyric acid. Can also use glyoxylate as amino-group acceptor (in vitro) (By similarity).
Step 6 of 6: Dihydrolipoyllysine-residue succinyltransferase component of 2-oxoglutarate dehydrogenase complex, mitochondrial, gene DLST, UniProt P11179, EC 2.3.1.61
  N(6)-[(R)-S(8)-succinyldihydrolipoyl]-L-lysyl-[protein] + CoA => N(6)-[(R)-dihydrolipoyl]-L-lysyl-[protein] + succinyl-CoA [RHEA:15213]
  Cofactors: (R)-lipoate
  Location: Mitochondrion matrix. Nucleus
